Organism: Homo sapiens
Source: CollecTRI
Content: signed transcription factor to target gene interactions collected from curated and text-mined resources

Activated targets (2):
- CSF1 (colony stimulating factor 1): SIGNOR; PMID 16267391
- CDKN2A (cyclin dependent kinase inhibitor 2A): TRRUST; PMID 14604992

Repressed targets (3):
- CD44 (CD44 molecule (IN blood group)): TRRUST; PMID 14604992
- GLI1 (GLI family zinc finger 1): Pavlidis2021; PMID 21076395
- PTCH1 (patched 1): Pavlidis2021; PMID 21076395

Transcription factor: SMARCB1 (SWI/SNF related BAF chromatin remodeling complex subunit B1)
